Slc30a6 (MGI:MGI:2386741)
Organism: Mus musculus
Type: Gene Ontology causal activity model

Annotated activities:
- Slc30a6 acts causally upstream of or within zinc ion transport [direct assay: PMID 11997387]
- Slc30a6 acts causally upstream of or within Golgi to endosome transport [direct assay: PMID 11997387]
- Slc30a6 has zinc ion transmembrane transporter activity [direct assay: PMID 11997387]
Other statements:
- Slc30a6 (located in mitochondrion) [high throughput direct assay: PMID 18614015]